Fatty acid biosynthesis in Staphylococcus aureus (strain N315)

Class: Lipid metabolism

Member: Acyl carrier protein, gene acpP (SA1075), UniProt P0A002
  Location: Cytoplasm
  Function: Carrier of the growing fatty acid chain in fatty acid biosynthesis (By similarity). Is able to confer high methicillin resistance to S.aureus when overproduced.
  Evidence for the pathway: by sequence model
Member: Malonyl CoA-acyl carrier protein transacylase, gene fabD (SA1073), UniProt Q7A5Z3, EC 2.3.1.39
  holo-[ACP] + malonyl-CoA = malonyl-[ACP] + CoA [RHEA:41792]
Member: 3-oxoacyl-[acyl-carrier-protein] synthase 2, gene fabF (SA0843), UniProt Q7A6F8, EC 2.3.1.179
  a fatty acyl-[ACP] + malonyl-[ACP] + H(+) = a 3-oxoacyl-[ACP] + holo-[ACP] + CO2 [RHEA:22836]
  (9Z)-hexadecenoyl-[ACP] + malonyl-[ACP] + H(+) = 3-oxo-(11Z)-octadecenoyl-[ACP] + holo-[ACP] + CO2 [RHEA:55040]
  Function: Involved in the type II fatty acid elongation cycle. Catalyzes the elongation of a wide range of acyl-ACP by the addition of two carbons from malonyl-ACP to an acyl acceptor. Can efficiently catalyze the conversion of palmitoleoyl-ACP (cis-hexadec-9-enoyl-ACP) to cis-vaccenoyl-ACP (cis-octadec-11-enoyl-ACP), an essential step in the thermal regulation of fatty acid composition.
  Evidence for the pathway: by similarity
Member: 3-oxoacyl-[acyl-carrier-protein] reductase FabG, gene fabG (SA1074), UniProt P99093, EC 1.1.1.100
  a (3R)-hydroxyacyl-[ACP] + NADP(+) = a 3-oxoacyl-[ACP] + NADPH + H(+) [RHEA:17397]
  Function: Catalyzes the NADPH-dependent reduction of beta-ketoacyl-ACP substrates to beta-hydroxyacyl-ACP products, the first reductive step in the elongation cycle of fatty acid biosynthesis.
Member: Beta-ketoacyl-[acyl-carrier-protein] synthase III, gene fabH (SA0842), UniProt P99159, EC 2.3.1.180
  malonyl-[ACP] + acetyl-CoA + H(+) = 3-oxobutanoyl-[ACP] + CO2 + CoA [RHEA:12080]
  Location: Cytoplasm
  Function: Catalyzes the condensation reaction of fatty acid synthesis by the addition to an acyl acceptor of two carbons from malonyl-ACP. Catalyzes the first condensation reaction which initiates fatty acid synthesis and may therefore play a role in governing the total rate of fatty acid production. Possesses both acetoacetyl-ACP synthase and acetyl transacylase activities. Has some substrate preference for butyryl- and isobutyryl-CoA. Its substrate specificity determines the biosynthesis of branched-chain of fatty acids.
  Evidence for the pathway: by sequence model
